cis-3-oxotetradec-4-enoyl-acp (cpd16614) in ModelSEED biochemistry

Formed in:
- Malonyl-acyl-carrierprotein- + cis-dodec-3-enoyl-acp <=> CO2 + ACP + cis-3-oxotetradec-4-enoyl-acp (rxn12314)
Consumed in:
- NADPH + cis-3-oxotetradec-4-enoyl-acp <=> NADP + cis-3-hydroxytetradec-4-enoyl-acp (rxn12313)